Organism: Chlorobium limicola (strain DSM 245 / NBRC 103803 / 6330)

Sub-pathway: chorismate from D-erythrose 4-phosphate and phosphoenolpyruvate
Step 4 of 7: Shikimate dehydrogenase (NADP(+)), gene aroE (Clim_1797), UniProt B3EEM6, EC 1.1.1.25
  shikimate + NADP(+) = 3-dehydroshikimate + NADPH + H(+) [RHEA:17737]
  Evidence for the pathway: by sequence model
Step 5 of 7: Shikimate kinase, gene aroK (Clim_0946), UniProt B3EIT1, EC 2.7.1.71
  shikimate + ATP = 3-phosphoshikimate + ADP + H(+) [RHEA:13121]
  Cofactors: Mg(2+)
  Location: Cytoplasm
  Function: Catalyzes the specific phosphorylation of the 3-hydroxyl group of shikimic acid using ATP as a cosubstrate.
  Evidence for the pathway: by sequence model
Step 6 of 7: 3-phosphoshikimate 1-carboxyvinyltransferase, gene aroA (Clim_2123), UniProt B3EGN4, EC 2.5.1.19
  3-phosphoshikimate + phosphoenolpyruvate => 5-O-(1-carboxyvinyl)-3-phosphoshikimate + phosphate [RHEA:21256]
  Location: Cytoplasm
  Evidence for the pathway: by sequence model
Step 7 of 7: Chorismate synthase, gene aroC (Clim_0881), UniProt B3EID0, EC 4.2.3.5
  5-O-(1-carboxyvinyl)-3-phosphoshikimate = chorismate + phosphate [RHEA:21020]
  Cofactors: FMNH2
  Evidence for the pathway: by sequence model

Pathway: chorismate biosynthesis (metabolic intermediate biosynthesis) in Chlorobium limicola (strain DSM 245 / NBRC 103803 / 6330).
